Candidate Homo sapiens genes, from OCR of the figure and alias matching: PHLPP2, PRR5, MTOR

Caption: Effects of m6A on the AKT signaling pathway.
Paper: N6-methyladenosine modifications: interactions with novel RNA-binding proteins and roles in signal transduction. Jiaxin Chen, et al. RNA Biol. 2019;16(8):991-1000. PMC6602412, F2
Pathway figure: M6A on the AKT signaling pathway
